Organism: Oryza sativa subsp. japonica
Source: iPTMnet
Note: the organism is that of the substrates

Substrates (phosphorylation sites) (1):
- LOC4331415 (cyclin-dependent kinase A-1-like): T161 (UniProt); PMID 11029700

Enzyme: CAK
